EC 2.4.2.43: lipid IVA 4-amino-4-deoxy-L-arabinosyltransferase

Reaction catalysed:
- 4-amino-4-deoxy-alpha-L-arabinopyranosyl di-trans,octa-cis-undecaprenyl phosphate + lipid IVA = lipid IIA + di-trans,octa-cis-undecaprenyl phosphate
Other names: 4-amino-4-deoxy-L-arabinose lipid A transferase; lipid A 4-amino-4-deoxy-L-arabinosyltransferase; polymyxin resistance protein PmrK; undecaprenyl phosphate-alpha-4-amino-4-deoxy-L-arabinose arabinosyl transferase; undecaprenyl phosphate-alpha-L-Ara4N transferase
Comments:
- Integral membrane protein present in the inner membrane of certain Gram negative endobacteria.
- In strains that do not produce 3-deoxy-D-manno-octulosonic acid (Kdo), the enzyme adds a single arabinose unit to the 1-phosphate moiety of the tetra-acylated lipid A precursor, lipid IVA.
- In the presence of a Kdo disaccharide, the enzyme primarily adds an arabinose unit to the 4-phosphate of lipid A molecules.
- The Salmonella typhimurium enzyme can add arabinose units to both positions.
- Formerly EC 2.4.2.n1.
Class: Transferases (EC 2.-.-.-) > Glycosyltransferases (EC 2.4.-.-) > Pentosyltransferases (EC 2.4.2.-)
Rhea reactions: 4-amino-4-deoxy-alpha-L-arabinopyranosyl di-trans,octa-cis-undecaprenyl phosphate + lipid A (E. coli) = beta-L-Ara4N-lipid A (E. coli) + di-trans,octa-cis-undecaprenyl phosphate (RHEA:27730); 2 4-amino-4-deoxy-alpha-L-arabinopyranosyl di-trans,octa-cis-undecaprenyl phosphate + alpha-Kdo-(2->4)-alpha-Kdo-(2->6)-lipid A (E. coli) = (beta-L-Ara4N)2-(Kdo)2-lipid A + 2 di-trans,octa-cis-undecaprenyl phosphate (RHEA:35371)
Pathways recorded on its proteins:
- Lipopolysaccharide metabolism; 4-amino-4-deoxy-beta-L-arabinose-lipid A biosynthesis (79)

Swiss-Prot proteins (79 in 75 organisms):
- Aeromonas hydrophila subsp. hydrophila (strain ATCC 7966 / DSM 30187 / BCRC 13018 / CCUG 14551 / JCM 1027 / KCTC 2358 / NCIMB 9240 / NCTC 8049): arnT (A0KGY4)
- Aeromonas salmonicida (strain A449): arnT (A4SQX1)
- Edwardsiella ictaluri (strain 93-146): arnT (C5BDQ8)
- Enterobacter sp. (strain 638): arnT (A4WAM1)
- Erwinia tasmaniensis (strain DSM 17950 / CFBP 7177 / CIP 109463 / NCPPB 4357 / Et1/99): arnT (B2VBI7)
- Escherichia coli (strain 55989 / EAEC): arnT (B7LAS2)
- Escherichia coli (strain ATCC 8739 / DSM 1576 / NBRC 3972 / NCIMB 8545 / WDCM 00012 / Crooks): arnT (B1IXT0)
- Escherichia coli (strain K12 / DH10B): arnT (B1X8X0)
- Escherichia coli (strain K12): arnT (P76473)
- Escherichia coli (strain SE11): arnT (B6I7K0)
- Escherichia coli (strain SMS-3-5 / SECEC): arnT (B1LLL1)
- Escherichia coli (strain UTI89 / UPEC): arnT (Q1R9F8)
- Escherichia coli O127:H6 (strain E2348/69 / EPEC): arnT (B7UFR9)
- Escherichia coli O139:H28 (strain E24377A / ETEC): arnT (A7ZP75)
- Escherichia coli O157:H7: arnT (Q8XDZ1)
- Escherichia coli O157:H7 (strain EC4115 / EHEC): arnT (B5YXQ0)
- Escherichia coli O17:K52:H18 (strain UMN026 / ExPEC): arnT (B7N5M2)
- Escherichia coli O1:K1 / APEC: arnT (A1ADA9)
- Escherichia coli O45:K1 (strain S88 / ExPEC): arnT (B7MG24)
- Escherichia coli O6:H1 (strain CFT073 / ATCC 700928 / UPEC): arnT (Q8FFL9)
- Escherichia coli O6:K15:H31 (strain 536 / UPEC): arnT (Q0TFI5)
- Escherichia coli O7:K1 (strain IAI39 / ExPEC): arnT (B7NNT6)
- Escherichia coli O8 (strain IAI1): arnT (B7M5T9)
- Escherichia coli O81 (strain ED1a): arnT (B7MXT9)
- Escherichia coli O9:H4 (strain HS): arnT (A8A2C4)
- Escherichia fergusonii (strain ATCC 35469 / DSM 13698 / CCUG 18766 / IAM 14443 / JCM 21226 / LMG 7866 / NBRC 102419 / NCTC 12128 / CDC 0568-73): arnT (B7LM74)
- Klebsiella pneumoniae subsp. pneumoniae (strain ATCC 700721 / MGH 78578): arnT (A6TF96)
- Klebsiella variicola (strain 342) (Klebsiella pneumoniae): arnT (B5XTL1)
- Pectobacterium atrosepticum (strain SCRI 1043 / ATCC BAA-672) (Erwinia carotovora subsp. atroseptica): arnT (Q6D2F3)
- Pectobacterium carotovorum subsp. carotovorum (strain PC1): arnT (C6DAW3)
- Photorhabdus laumondii subsp. laumondii (strain DSM 15139 / CIP 105565 / TT01) (Photorhabdus luminescens subsp. laumondii): arnT (Q7N3Q9)
- Proteus mirabilis (strain HI4320): arnT1 (B4EUL1), arnT2 (B4ETL9)
- Pseudomonas aeruginosa (strain ATCC 15692 / DSM 22644 / CIP 104116 / JCM 14847 / LMG 12228 / 1C / PRS 101 / PAO1): arnT (Q9HY61)
- Pseudomonas aeruginosa (strain LESB58): arnT (B7VBN0)
- Pseudomonas aeruginosa (strain UCBPP-PA14): arnT (Q02R27)
- Pseudomonas fluorescens (strain ATCC BAA-477 / NRRL B-23932 / Pf-5): arnT1 (Q4KC80), arnT2 (Q4K884)
- Pseudomonas fluorescens (strain Pf0-1): arnT1 (Q3KCC9), arnT2 (Q3KCB9)
- Pseudomonas paraeruginosa (strain DSM 24068 / PA7) (Pseudomonas aeruginosa (strain PA7)): arnT (A6V1N8)
- Pseudomonas savastanoi pv. phaseolicola (strain 1448A / Race 6) (Pseudomonas syringae pv. phaseolicola (strain 1448A / Race 6)): arnT (Q48HY9)
- Pseudomonas syringae pv. syringae (strain B728a): arnT (Q4ZSZ0)
- Salmonella agona (strain SL483): arnT (B5EZI0)
- Salmonella arizonae (strain ATCC BAA-731 / CDC346-86 / RSK2980): arnT (A9MJC5)
- Salmonella choleraesuis (strain SC-B67): arnT (Q57M54)
- Salmonella dublin (strain CT_02021853): arnT (B5FNU1)
- Salmonella enteritidis PT4 (strain P125109): arnT (B5R274)
- Salmonella gallinarum (strain 287/91 / NCTC 13346): arnT (B5RCC6)
- Salmonella heidelberg (strain SL476): arnT (B4TBG8)
- Salmonella newport (strain SL254): arnT (B4SYX3)
- Salmonella paratyphi A (strain AKU_12601): arnT (B5BCP4)
- Salmonella paratyphi A (strain ATCC 9150 / SARB42): arnT (Q5PNA8)
- Salmonella paratyphi B (strain ATCC BAA-1250 / SPB7): arnT (A9N5B0)
- Salmonella paratyphi C (strain RKS4594): arnT (C0Q067)
- Salmonella schwarzengrund (strain CVM19633): arnT (B4TPI4)
- Salmonella typhi: arnT (Q8Z538)
- Salmonella typhimurium (strain LT2 / SGSC1412 / ATCC 700720): arnT (O52327)
- Serratia proteamaculans (strain 568): arnT (A8GDR9)
- Shewanella sediminis (strain HAW-EB3): arnT (A8FRR0)
- Shigella boydii serotype 18 (strain CDC 3083-94 / BS512): arnT (B2TW40)
- Shigella boydii serotype 4 (strain Sb227): arnT (Q31YK0)
- Shigella dysenteriae serotype 1 (strain Sd197): arnT (Q32DT1)
- Shigella flexneri: arnT (Q83KB6)
- Shigella flexneri serotype 5b (strain 8401): arnT (Q0T2M6)
- Shigella sonnei (strain Ss046): arnT (Q3YZU9)
- Sodalis glossinidius (strain morsitans): arnT1 (Q2NWA9), arnT2 (Q2NRV9)
- Wigglesworthia glossinidia brevipalpis: arnT (Q8D339)
- Yersinia enterocolitica serotype O:8 / biotype 1B (strain NCTC 13174 / 8081): arnT (A1JPM4)
- Yersinia pestis: arnT (Q8ZDX9)
- Yersinia pestis (strain Pestoides F): arnT (A4TIM6)
- Yersinia pestis bv. Antiqua (strain Angola): arnT (A9R091)
- Yersinia pestis bv. Antiqua (strain Antiqua): arnT (Q1C744)
- Yersinia pestis bv. Antiqua (strain Nepal516): arnT (Q1CIH9)
- Yersinia pseudotuberculosis serotype I (strain IP32953): arnT (Q66A06)
- Yersinia pseudotuberculosis serotype IB (strain PB1/+): arnT (B2K5L1)
- Yersinia pseudotuberculosis serotype O:1b (strain IP 31758): arnT (A7FHH6)
- Yersinia pseudotuberculosis serotype O:3 (strain YPIII): arnT (B1JJ32)
